Regulator: E2F4
Type: protein
Organism: Homo sapiens
Identifier: Q16254
Protein name: Transcription factor E2F4

Targets:
- E2F4 represses the expression of BIRC5 by transcriptional regulation. PMID 18504435
- E2F4 down-regulates PPARG by transcriptional regulation (indirect). PMID 12110166
- E2F4 represses the expression of PPARG by transcriptional regulation (indirect). PMID 12110166